Pathway: purine nucleotide biosynthesis
Organism: Pasteurella multocida (strain Pm70)

Class: Purine metabolism

Regulator: HTH-type transcriptional repressor PurR, gene purR (PM0547), UniProt Q9CN88
  Function: Is the main repressor of the genes involved in the de novo synthesis of purine nucleotides, regulating purB, purC, purEK, purF, purHD, purL, purMN and guaBA expression. PurR is allosterically activated to bind its cognate DNA by binding the purine corepressors, hypoxanthine or guanine, thereby effecting transcription repression.
